Kiwifruit MYBS1‐like and GBF3 transcription factors influence l‐ascorbic acid biosynthesis by activating transcription of GDP‐L‐galactose phosphorylase 3
Kiwifruit MYBS1‐like and GBF3 transcription factors influence l‐ascorbic acid biosynthesis by activating transcription of GDP‐L‐galactose phosphorylase 3 . Xiaoying Liu, et al. New Phytol. 2022 Jun;234(5):1782-1800. PMC9325054, F8

A working model of abscisic acid (ABA)‐mediated AceGBF3‐AceMYBS1‐AceGGP3 networks regulating the AsA synthesis in kiwifruit (Actinidia eriantha) (GBF, G‐box binding factor; GGP, GDP‐l‐galactose‐phosphorylase; MYB, myeloblastosis). (a) AsA biosynthetic genes of the l‐galactose pathway. (b) AceMYBS1 binds to the AceGGP3 promoter (position signified by green arrow) and activates the expression of AceGGP3, thereby promoting AsA synthesis. AceGBF3 interacts with AceMYBS1 to further activate the AceGGP3 expression and enhance AsA synthesis. Without exogenous ABA, the AceGBF3‐AceMYBS1‐AceGGP3 networks positively regulate AsA synthesis. (c) In the presence of ABA, AceMYBS1 is repressed, resulting in reduced AsA synthesis.
